Curated chemical-gene interactions, Comparative Toxicogenomics Database
Organism: Rattus norvegicus

Effects on cell and tissue processes:
- 2',3'-dialdehyde ATP inhibits the reaction [[Adenosine Triphosphate affects xenobiotic transport] which results in increased uptake of the compound], in Astrocytes, Cells, Cultured (PMID 18942742)
- [Adenosine Triphosphate affects xenobiotic transport] which results in increased uptake of the compound, in Astrocytes, Cells, Cultured (PMID 18942742)

Compound: YO-PRO 1 (MeSH C089813)
